Members of one enzyme class:

- riboflavinase. riboflavin + H2O + H(+) = lumichrome + ribitol
- aminopyrimidine aminohydrolase. (1) 4-amino-5-aminomethyl-2-methylpyrimidine + H2O = 4-amino-5-hydroxymethyl-2-methylpyrimidine + NH4(+). (2) thiamine + H2O = 5-(2-hydroxyethyl)-4-methylthiazole + 4-amino-5-hydroxymethyl-2-methylpyrimidine + H(+)
- Transferred entry: 3.5.4.43 (hydroxydechloroatrazine ethylaminohydrolase)
- Transferred entry: 3.5.4.42 (N-isopropylammelide isopropylaminohydrolase)
- 2-aminomuconate deaminase. (2Z,4E)-2-aminomuconate + H2O = (3E)-2-oxohex-3-enedioate + NH4(+)
- glucosamine-6-phosphate deaminase. alpha-D-glucosamine 6-phosphate + H2O = beta-D-fructose 6-phosphate + NH4(+)
- 1-aminocyclopropane-1-carboxylate deaminase. 1-aminocyclopropane-1-carboxylate + H2O = 2-oxobutanoate + NH4(+)
- 5-nitroanthranilic acid aminohydrolase. 5-nitroanthranilate + H2O + H(+) = 5-nitrosalicylate + NH4(+)
- 2-nitroimidazole nitrohydrolase. 2-nitroimidazole + H2O = 1,3-dihydro-2H-imidazol-2-one + nitrite + H(+)
- 2-iminobutanoate/2-iminopropanoate deaminase. (1) 2-iminobutanoate + H2O = 2-oxobutanoate + NH4(+). (2) 2-iminopropanoate + H2O = pyruvate + NH4(+)
- 2-aminomuconate deaminase (2-hydroxymuconate-forming). (2Z,4E)-2-aminomuconate + H2O = (2Z,4E)-2-hydroxyhexa-2,4-dienedioate + NH4(+)
- salsolinol synthase. dopamine + acetaldehyde = (R)-salsolinol + H2O
- strictosidine synthase. 3alpha(S)-strictosidine + H2O = secologanin + tryptamine
- (S)-norcoclaurine synthase. (4-hydroxyphenyl)acetaldehyde + dopamine = (S)-norcoclaurine + H2O
- deacetylisoipecoside synthase. deacetylisoipecoside + H2O = secologanin + dopamine
- deacetylipecoside synthase. deacetylipecoside + H2O = secologanin + dopamine

These make up enzyme class EC 3.5.99.-: Hydrolases > Acting on carbon-nitrogen bonds, other than peptide bonds > In other compounds.
